Main targets of CAR-T cells for urological cancers（renal, bladder, and prostate cancers）and common combination strategies
Targeting urological cancers with CAR-T cell therapy: current landscape and future directions. Kai Chen, et al. J Transl Med. 2026;24(NA). PMC12973692, F2

Main targets of CAR-T cells for urological cancers（renal, bladder, and prostate cancers）and common combination strategies. In renal, bladder, and prostate cancers, several conventional tumor antigens, including CAIX, CD70, PSCA, and PSMA, have been extensively investigated as targets for CAR-T cell therapy, while more novel targets (such as DNAJB8, Nectin4 and NKG2D) are under active investigation. Combination strategies have shown potential to produce synergistic antitumor responses and enhance CAR-T therapeutic efficacy, including chemotherapy drugs, molecular targeted drugs, signal pathway agonists/inhibitors, and oncolytic adenoviruses, etc

Possible Homo sapiens genes, matched automatically to the figure's text: CD70, CD19, DNAJB8, ROR2, EGFR, MUC1, MUC16, NECTIN4, CS, TIGIT, PSCA, EPCAM, STEAP1, STEAP2, MSLN
